# MRE11
Organism: Homo sapiens

Complexes listed under this subunit:
1. MRE11 x4 [PDB; PDB:3t1i]
2. NBN, MRE11 x2 [PDB; PDB:8bah]
3. MDC1-MRE11-RAD50-NBS1 complex: NBN, MRE11, MDC1, RAD50 [CORUM, Compleat; PMID 12607003]
4. MRE11A-RAD50-NBN-TRF2 complex: NBN, MRE11, TERF2, RAD50 [CORUM, Compleat; PMID 10888888]
5. MDC1-MRN-ATM-FANCD2 complex: NBN, MRE11, ATM, MDC1, RAD50, FANCD2 [CORUM, Compleat; PMID 12607005]
6. R/M complex (RAD50-MRE11 complex): MRE11, RAD50 [CORUM, Compleat, hu.MAP, hu.MAP2; PMID 15165861, 9845372, 11741547, 9651580]
7. MRE11/RAD50/NBS1: NBN x2, MRE11 x2, RAD50 x2 [CORUM, Compleat, ComplexPortal, KEGG-MEDICUS, SIGNOR, SPIKE; PMID 29709199, 10612394, 22078559, 8756642, 12949583, 9705271, 18522810, 14755292, 31147924, 9590181, 10346816, 15039997, 28867292, 12917393, 26512707, 16163361; PDB:3t1i, PDB:5gox]